Pyrimidinones
organism not stated, Comparative Toxicogenomics Database, MeSH D011744

Interactions in context:
- CYP3A4 protein results in increased oxidation of and results in increased glutathionylation of Pyrimidinones (PMID 20507089)
